YOD1 in regulating multiple cellular signaling pathways
Regulation of disease signaling by YOD1: potential implications for therapeutic strategies. Jiawei Zhao, et al. Cancer Cell Int. 2025;25(NA). PMC12188669, F2

The role of YOD1 in regulating multiple cellular signaling pathways. (A) Hippo signaling pathway (B) TGF-β signaling pathway (C) NF-κB signaling pathway (D) Wnt/β-catenin signaling pathway

Text mining of the figure suggests these Homo sapiens genes: ITCH, YOD1, NEDD4, TRAF6, SMAD2, SMAD3
